Organism: Burkholderia cenocepacia (strain ATCC BAA-245 / DSM 16553 / LMG 16656 / NCTC 13227 / J2315 / CF5610) (Burkholderia cepacia (strain J2315))

Sub-pathway: L-serine from 3-phospho-D-glycerate
Step 2 of 3: Phosphoserine aminotransferase, gene serC (BceJ2315_28910), UniProt B4EB45, EC 2.6.1.52
  O-phospho-L-serine + 2-oxoglutarate = 3-phosphooxypyruvate + L-glutamate [RHEA:14329]
  4-(phosphooxy)-L-threonine + 2-oxoglutarate = (R)-3-hydroxy-2-oxo-4-phosphooxybutanoate + L-glutamate [RHEA:16573]
  Cofactors: pyridoxal 5'-phosphate
  Location: Cytoplasm
  Function: Catalyzes the reversible conversion of 3-phosphohydroxypyruvate to phosphoserine and of 3-hydroxy-2-oxo-4-phosphonooxybutanoate to phosphohydroxythreonine.
  Evidence for the pathway: by sequence model

Pathway: L-serine biosynthesis (amino-acid biosynthesis) in Burkholderia cenocepacia (strain ATCC BAA-245 / DSM 16553 / LMG 16656 / NCTC 13227 / J2315 / CF5610) (Burkholderia cepacia (strain J2315)).
